Relations of Homo sapiens RAP2C in Comparative Toxicogenomics Database, through Pathway Commons
Gene-to-gene relations here were derived automatically, often by joining two papers through a shared chemical. They need not mean that one gene acts on the other.

RAP2C is affected by (+)-catechin [PMID 24763279]; 4,4'-sulfonyldiphenol [PMID 31945527]; Arsenic Trioxide [PMID 20458559]; CGP 52608 [PMID 28238834]; S-(1,2-dichlorovinyl)-L-cysteine [PMID 35811015]; aflatoxin B1 [PMID 27153756]; all-trans-retinoic acid [PMID 33167477]; benzo[a]pyrene [PMID 27901495]; bisphenol A [PMID 33376534]; cobalt dichloride [PMID 19376846]; ivermectin [PMID 32959892]; lead diacetate [PMID 22839698]; lipopolysaccharide [PMID 35811015]; paracetamol [PMID 21420995, 33387578]; sunitinib [PMID 31533062]; urethane [PMID 28818685]; valproic acid [PMID 23527032, 24935251, 25979313]; zinc protoporphyrin [PMID 22839698].
RAP2C is in a complex with RORA.